CellML model, repository ModelEngineering/ExplorerSB: Mathematical modeling of the hypothalamic-pituitary-adrenal system activity

Publication: PMID 16112688

This CellML model runs in PCEnv and OpenCell, but not in COR because the free variable (time) is dimensionless. The units are consistent throughout, and it runs to reproduce figure 5 from the paper. In order to reproduce figure 5, equation 7 was discarded and the variables were defined explicitly as described in the legend for figure 5. An equation was also added describing the SCN periodic input to PVN. The model must be run for roughly 1 day before it stabilizes.
ABSTRACT: Mathematical modeling has proven to be valuable in understanding of the complex biological systems dynamics. In the present report we have developed an initial model of the hypothalamic-pituitary-adrenal system self-regulatory activity. A four-dimensional non-linear differential equation model of the hormone secretion was formulated and used to analyze plasma cortisol levels in humans. The aim of this work was to explore in greater detail the role of this system in normal, homeostatic, conditions, since it is the first and unavoidable step in further understanding of the role of this complex neuroendocrine system in pathophysiological conditions. Neither the underlying mechanisms nor the physiological significance of this system are fully understood yet.
The original paper reference is cited below:
Mathematical modeling of the hypothalamic-pituitary-adrenal system activity, Smiljana Jelic, Zeljko Cupic, and Ljiljana Kolar-Anic, 2005, Mathematical Biosciences, 197, pp173-187. PubMed ID: 16112688

Component environment
  time = tau / C_0
Component a
  values: a = 4.39927
  A = C_1 * a
  d(a)/dtau = KP - ((1 + alpha + beta) * a + a * g^2)
Component g
  values: g = 1.96477
  G = C_2 * g
  d(g)/dtau = (1 - alpha) * a + a * g^2 - (L + gamma * g)
Component reaction_constants
  values: alpha = 0.008, beta = 1.485, gamma = 11.385, L = 0.1, k2 = 0.0006 per second, k3 = 4.8e-06 per second, k6 = 0.000891 per second, k7 = 0.006831 per second, k0 = 8.7831e-11 molar per second, k4 = 2.1e+12 per molar2 per second, km = 6.9001e-14 molar per second, K = 30
  C_0 = k2
  C_1 = sqrt(k2 / k4)
  C_2 = sqrt(k2 / k4)
  KP = K * P
  P = 0.735 + 0.1563 * sin(2 * 3.14159 * time / (24 * 3600)) + 0.3127 * abs(sin(3.14159 * time / (24 * 3600)))